# acetyl-CoA:ribosomal-protein-L-alanine N-acetyltransferase
KEGG reaction R04316

## Equation
Acetyl-CoA + Ribosomal-protein L-alanine <=> CoA + Ribosomal-protein N-acetyl-L-alanine

## Compounds
  CoA (C00010, C21H36N7O16P3S)
  Acetyl-CoA (C00024, C23H38N7O17P3S)
  Ribosomal-protein L-alanine (C03803, C3H7N2OR)
  Ribosomal-protein N-acetyl-L-alanine (C04341, C5H9N2O2R)

## Substrate-product pairs
  CoA / Acetyl-CoA (RC00004)
  Ribosomal-protein L-alanine / Ribosomal-protein N-acetyl-L-alanine (RC00064)

## Enzymes
  [ribosomal protein bS18]-alanine N-acetyltransferase (EC 2.3.1.266)
  [ribosomal protein uS5]-alanine N-acetyltransferase (EC 2.3.1.267)

## Cross-references
  RHEA: 43755 43759
